Complex: SCF(COI1) ubiquitin ligase complex, variant CUL2-RBX1B-ASK21
Organism: Arabidopsis thaliana
Complex Portal accession: CPX-1514
Also called: CRL1 complex; Cullin-RING Ligase 1 complex; Cullin-RING ubiquitin Ligase 1 complex; Cullin-Really Interesting New Gene E3 Ligase 1; Cullin-RING E3 ubiquitin ligase 1; SCF-COI1 ubiquitin-ligase complex
Assembly: Heterotetramer

SCF(COI1) is a member of the SCF (Skp1-Cullin-F-box) E3 ubiquitin ligase family, which catalyse the last step of ubiquitination cascade, promoting transfer of ubiquitin from an E2 enzyme to form a covalent bond with a substrate lysine. It perceives jasmonate signal and degrades Jasmonate ZIM Domain (JAZ) proteins, which repress the transcription factor MYC2 (Q39204) that binds to cis-acting elements of jasmonate response genes.

Properties: CUL2 is rigid and elongated and functions as a scaffold in the complex. ASK21 binds to the N-terminal Cullin repeat region 1 of CUL2 (CR1) and acts as an adapter recruiting the F-box protein COI1 which binds jasmonate and the substrate JAZ proteins. RBX1B binds to the C-terminal cullin-homology domain of CUL2 (CH) and recruits the E2 enzyme. N-terminal tri-helical F-box motif of COI1 binds to ASK21 via its C-terminal horseshoe-shaped solenoid domain formed by 18 tandem leucine-rich repeats (LRR). The top surface of the COI1 LRR domain has three long intra-repeat loops (loop-2, loop-12 and loop-14) that are involved in hormone and polypeptide substrate binding. The short Glu200-Val220 sequence of JAZ family protein TIFY10A (Q9LMA8) functions as the JAZ1 degron. Inositol pentakisphosphate functions as a cofactor of COI1 and potentiates jasmonate perception by the complex.

Gene Ontology: SCF ubiquitin ligase complex (GO:0019005); jasmonic acid mediated signaling pathway (GO:0009867); response to jasmonic acid (GO:0009753)

Components:
1. jasmonates (CHEBI:24937), 1 copy
2. zinc(2+) (CHEBI:29105), 3 copies
3. COI1 (Coronatine-insensitive protein 1, UniProt O04197), 1 copy
4. ASK21 (SKP1-like protein 21, UniProt Q8LF97), 1 copy
5. RBX1B (RING-box protein 1b, UniProt Q9M2B0), 1 copy
6. CUL2 (Cullin-2, UniProt Q9SRZ0), 1 copy

EC: 2.3.2.27
Evidence: biological system reconstruction evidence based on inference from background scientific knowledge used in manual assertion (ECO:0005547)
References: PMID 21554755, PMID 20927106